Pathway figure: TCR activation and IL-2 signaling results in c-Myc expression, which coordinates the metabolic switch from oxidative phosphorylation to aerobic glycolysis
Paper: Glucose- and glutamine-fueled stabilization of C-Myc is required for T-cell proliferation and malignant transformation. SS Gabriel, et al. Cell Death Discov. 2016;2:16047. PMC4979490, Figure 1

Caption: TCR activation and IL-2 signaling results in c-Myc expression, which coordinates the metabolic switch from oxidative phosphorylation to aerobic glycolysis. This process is accompanied by an increased flux of glucose and glutamine into the cell, resulting in elevated levels of UDP-GlcNAc, the end product of the hexamine biosynthetic pathway (HBP). O-GlcNAc transferase (OGT) covalently links GlcNAc sugars to proteins. Under nutrient-rich conditions, O-GlcNAcylation of Thr-58 in c-Myc outcompetes phosphorylation at the same residue, thereby preventing its degradation. Stable c-Myc expression is required for maintenance of aerobic glycolysis and proliferation upon T-cell activation. G, O-GlcNAcylation; P, phosphorylation.
